chromodomain-helicase-DNA-binding protein 5
KEGG ortholog K14435
Symbol: CHD5
EC: 5.6.2.-

Diseases:
* Parenti-Mignot neurodevelopmental syndrome (H02615)

Functional classification:
* KEGG Orthology (KO) > Brite Hierarchies > Protein families: genetic information processing > Chromosome and associated proteins
* Chromosome and associated proteins > Eukaryotic type > Chromatin remodeling factors > Other chromatin remodeling factors

Genes in model organisms:
* Homo sapiens (human): CHD5
* Mus musculus (house mouse): Chd5
* Rattus norvegicus (rat): Chd5
* Danio rerio (zebrafish): chd5

Cross-references:
* GO: 0003678

References:
* Egan CM et al. CHD5 is required for neurogenesis and has a dual role in facilitating gene expression and polycomb gene repression. Dev Cell 26:223-36 (2013) doi:10.1016/j.devcel.2013.07.008
